ADAM23: innate immunity interactions
Curated in InnateDB. Organism: Homo sapiens.

ADAM23 interacts with ELAVL1 (physical association; ADAM23 rna). anti bait coimmunoprecipitation, epithelial cell, cervical cancer cell line, PMID 19322201
ADAM23 interacts with PRNP (physical association). coimmunoprecipitation, epithelial cell, embryonic kidney cell line, PMID 19477226; pull down, epithelial cell, embryonic kidney cell line, PMID 19477226